Fatty acid beta-oxidation
Mus musculus pathway, WikiPathways WP1269
This pathway was inferred from Homo sapiens pathway WP143(r20983)] with a 67% conversion rate.
Classified as: fatty acid beta degradation pathway

Complete fatty acid beta-oxidation pathway for saturated and unsaturated fatty acids, developed and curated internally by BiGCaT Bioinformatics. 

This pathway was previously split into three parts plus a meta file for statistics. If you still have these you can replace all four with this single pathway.

Steps of the pathway:
- Linoleoyl-CoA leads to Acetyl-CoA
- Linoleoyl-CoA leads to cis,cis-3,6-Dodecadienoyl-CoA (stimulated by (Hadhb, Acadl, Hadha))
- cis,cis-3,6-Dodecadienoyl-CoA leads to trans,cis-Lauro-2,6-dienoyl-CoA (stimulated by Dci (Eci1))
- trans,cis-Lauro-2,6-dienoyl-CoA leads to Acetyl-CoA
- trans,cis-Lauro-2,6-dienoyl-CoA leads to 4-cis-dexeboyl-CoA (stimulated by (Hadha, Acadl, Hadhb))
- 4-cis-dexeboyl-CoA leads to 2-trans-4-cis-decadienoyl-CoA (stimulated by Acadm)
- 2-trans-4-cis-decadienoyl-CoA leads to 3-trans-decenoyl-CoA (stimulated by Decr1)
- 3-trans-decenoyl-CoA leads to Trans-Dec-2-enoyl-CoA (stimulated by Dci (Eci1))
- Trans-Dec-2-enoyl-CoA leads to (S)-3-Hydroxydecanoyl-CoA (stimulated by Echs1)
- (S)-3-Hydroxydecanoyl-CoA leads to 3-Oxocanoyl-CoA (stimulated by Hadh)
- 3-Oxocanoyl-CoA leads to Acetyl-CoA (stimulated by (Hadhb, Hadha))
- 3-Oxocanoyl-CoA leads to Octaoyl-CoA (stimulated by (Hadhb, Hadha))
- Acetyl-CoA leads to [TCA Cycle] (dashed line)
- Octaoyl-CoA leads to Trans-Oct-2-enoyl-CoA (stimulated by Acadm)
- Trans-Oct-2-enoyl-CoA leads to (S)-3-Hydroxyoctanoyl-CoA (stimulated by Echs1)
- (S)-3-Hydroxyoctanoyl-CoA leads to 3-Oxo-octanoyl-CoA (stimulated by Hadh)
- 3-Oxo-octanoyl-CoA leads to Acetyl-CoA (stimulated by (Hadhb, Hadha))
- 3-Oxo-octanoyl-CoA leads to Hexanoyl-CoA (stimulated by (Hadhb, Hadha))
- Hexanoyl-CoA leads to Trans-Hex-2-enoyl-CoA (stimulated by Acads)
- Trans-Hex-2-enoyl-CoA leads to (S)-Hydrocyhexanoyl (stimulated by Echs1)
- (S)-Hydrocyhexanoyl leads to 3-Oxohexanoyl-CoA (stimulated by Hadh)
- 3-Oxohexanoyl-CoA leads to Acetyl-CoA (promoted by (Hadhb, Hadha))
- 3-Oxohexanoyl-CoA leads to Butanoyl-CoA (promoted by (Hadhb, Hadha))
- Butanoyl-CoA leads to Cronoyl-CoA (stimulated by Acads)
- Cronoyl-CoA leads to (S)-3-Hydroxybutanoyl-CoA (stimulated by Echs1)
- (S)-3-Hydroxybutanoyl-CoA leads to Acetoacetyl-CoA (stimulated by Hadh)
- Acetoacetyl-CoA leads to Acetyl-CoA (stimulated by (Hadhb, Hadha, Acat1))
- Triacylglycerol leads to Glycerol (stimulated by Lpl)
- Triacylglycerol leads to Fatty Acid (stimulated by Lpl)
- Glycerol leads to L-Glycerol-3-Phosphate (stimulated by (Gk2, Gyk (Gk)))
- L-Glycerol-3-Phosphate leads to Dihydroxyacetone phosphate (stimulated by Gpd2)
- Dihydroxyacetone phosphate leads to Glyceraldehyde 3-phosphate (stimulated by Tpi1)
- Glyceraldehyde 3-phosphate leads to [Glycolysis] (dashed line)
- Fatty Acid leads to Acyl-CoA (stimulated by (Acsl5, Acss2, Acsl1, Acsl6, Acsl4, Acsl3))
- Acyl-CoA leads to Palmitoyl-CoA (stimulated by (Cpt2, Slc25a20, Crat, Cpt1a, Cpt1b, Chkb))
- Palmitoyl-CoA leads to Trans-Hexadecanoyl-CoA (stimulated by Acadvl)
- Trans-Hexadecanoyl-CoA leads to (S)-3-Hydroxyhexadecanoyl-CoA (stimulated by (Hadhb, Hadha))
- (S)-3-Hydroxyhexadecanoyl-CoA leads to 3-Oxopalmitoyl-CoA (stimulated by (Hadhb, Hadha))
- 3-Oxopalmitoyl-CoA leads to Acetyl-CoA (stimulated by (Hadha, Hadhb))
- 3-Oxopalmitoyl-CoA leads to Myristoyl-CoA (stimulated by (Hadha, Hadhb))
- Myristoyl-CoA leads to Trans-Tetradex-2-enoyl-CoA (stimulated by Acadl)
- Trans-Tetradex-2-enoyl-CoA leads to (S)-3-Hydroxytetradecanoyl-CoA (stimulated by (Hadhb, Hadha))
- (S)-3-Hydroxytetradecanoyl-CoA leads to Dxotetradecanoyl-CoA (stimulated by (Hadha, Hadhb))
- Dxotetradecanoyl-CoA leads to Lauroyl-CoA (promoted by (HADHB, Hadha))
- Dxotetradecanoyl-CoA leads to Acetyl-CoA (promoted by (HADHB, Hadha))
- Lauroyl-CoA leads to 2-trans-dodecenoyl-CoA (stimulated by Acadl)
- 2-trans-dodecenoyl-CoA leads to (S)-3-Hydroxydodexanonyl-CoA (stimulated by Echs1)
- (S)-3-Hydroxydodexanonyl-CoA leads to 3-Oxododexanoyl-CoA (stimulated by Hadh)
- 3-Oxododexanoyl-CoA leads to Acetyl-CoA (stimulated by (Hadhb, Hadha))
- 3-Oxododexanoyl-CoA leads to Decanoyl-CoA (stimulated by (Hadhb, Hadha))
- Decanoyl-CoA leads to Trans-Dec-2-enoyl-CoA (stimulated by Acadm)
- Glutarate leads to Glutaryl-CoA (stimulated by Dld)
- Glutaryl-CoA leads to Cronoyl-CoA (stimulated by Gcdh)

Also drawn, without a connecting line: Lipases (Pnpla2, Lipc, Lipe, Lipf)

Gene products (34): Hadha, Acadm, Hadhb, Pnpla2, Cpt2, Acads, Eci1, Echs1, Gcdh, Hadh, Acadvl, Gpd2, Acsl5, Dld, Acss2, Tpi1, Gk2, Acsl1, Decr1, Lipc, Slc25a20, Acadl, Crat, Lipe, Acsl6, Cpt1a, Cpt1b, Acsl4, Gk, Lipf, Chkb, Acat1, Acsl3, Lpl

Small molecules: Acetyl-CoA (HMDB0001206), Glutaryl-CoA (HMDB0001339), Glyceraldehyde 3-phosphate (HMDB0001112), Glycerol (HMDB0000131), Linoleoyl-CoA (HMDB0001064), Dihydroxyacetone phosphate (HMDB0001473), Lauroyl-CoA (CAS 6244-92-4), Acyl-CoA (CHEBI:17984), Acetoacetyl-CoA (HMDB0001484)

Linked pathways: TCA Cycle; Glycolysis
Diagram labels: Unsaturated fatty acids; Saturated fatty acids